Reaction: 2alpha-hydroxytaxusin,[reduced NADPH---hemoprotein reductase]:oxygen 7-oxidoreductase
KEGG reaction R13018

Equation
2alpha-Hydroxytaxusin + [Reduced NADPH---hemoprotein reductase] + Oxygen <=> 2alpha,7beta-Dihydroxytaxusin + [Oxidized NADPH---hemoprotein reductase] + H2O

Compounds
* H2O (C00001, H2O)
* Oxygen (C00007, O2)
* [Reduced NADPH---hemoprotein reductase] (C03024)
* [Oxidized NADPH---hemoprotein reductase] (C03161)
* 2alpha-Hydroxytaxusin (C22520)
* 2alpha,7beta-Dihydroxytaxusin (C22521, C28H40O10)

Enzymes
* taxoid 7beta-hydroxylase (EC 1.14.14.182)
